Ldb3: innate immunity interactions
Curated in InnateDB. Organism: Mus musculus.

- Ldb3 interacts with Prkce (physical association). anti tag coimmunoprecipitation, PMID 10391924; affinity chromatography technology, PMID 10391924
- Prkca interacts with Ldb3 (physical association). anti tag coimmunoprecipitation, kidney cell line, PMID 10391924; affinity chromatography technology, PMID 10391924
- Prkcb interacts with Ldb3 (physical association). anti tag coimmunoprecipitation, PMID 10391924; affinity chromatography technology, PMID 10391924
- Prkcd interacts with Ldb3 (physical association). anti tag coimmunoprecipitation, PMID 10391924; affinity chromatography technology, PMID 10391924
- Prkcg interacts with Ldb3 (physical association). anti tag coimmunoprecipitation, PMID 10391924; affinity chromatography technology, PMID 10391924
- Prkcz interacts with Ldb3 (physical association). anti tag coimmunoprecipitation, PMID 10391924